3-[(4-Bromophenyl)methyl]-2-butyl-1,3-diazaspiro[4.4]non-1-en-4-one
Type: chemical
Organism: Homo sapiens
Identifier: CID:10248127

Targets:
1. 3-[(4-Bromophenyl)methyl]-2-butyl-1,3-diazaspiro[4.4]non-1-en-4-one (chemical) down-regulates the activity of ACHE by chemical inhibition. PMID 17888667